mirlet7a-1 (ZFIN:ZDB-MIRNAG-041217-3)
Organism: Danio rerio
Type: Gene Ontology causal activity model

Annotated activities:
- mirlet7a-1 acts causally upstream of or within miRNA-mediated post-transcriptional gene silencing [PMID 12624257]
- mirlet7a-1 has no recorded molecular function [GO_REF:0000015]
Other statements:
- mirlet7a-1 has no recorded location [GO_REF:0000015]